Reaction: Phosphoenolpyruvate + H2O + 2-Deoxy-D-erythrose 4-phosphate <-> Phosphate + 2-Dehydro-3,5-dideoxy-D-arabino-heptonate 7-phosphate (SABIO-RK)

Escherichia coli: 3-deoxy-7-phosphoheptulonate synthase (EC 2.5.1.54).
  Phosphoenolpyruvate + H2O + 2-Deoxy-D-erythrose 4-phosphate => 2-Dehydro-3,5-dideoxy-D-arabino-heptonate 7-phosphate + Phosphate; pH 6.8, 60 °C; Km(2-Deoxy-D-erythrose 4-phosphate) 0.000407 M, kcat 18 s^-1
Pyrococcus furiosus: 3-deoxy-7-phosphoheptulonate synthase (EC 2.5.1.54).
  Phosphoenolpyruvate + H2O + 2-Deoxy-D-erythrose 4-phosphate => Phosphate + 2-Dehydro-3,5-dideoxy-D-arabino-heptonate 7-phosphate; rate law Sequential ordered; recombinant; pH 6.8, 60 °C; concentration(Phosphoenolpyruvate) 0.0004 M, kcat 3 ± 0.1 s^-1, Km(2-Deoxy-D-erythrose 4-phosphate) 6e-06 ± 1e-06 M, kcat/Km(2-Deoxy-D-erythrose 4-phosphate) 4.9e+05 M^-1 s^-1, concentration(2-Deoxy-D-erythrose 4-phosphate) 4.4e-06 to 8.8e-05 M
  H2O + Phosphoenolpyruvate + 2-Deoxy-D-erythrose 4-phosphate => Phosphate + 2-Dehydro-3,5-dideoxy-D-arabino-heptonate 7-phosphate; rate law Sequential ordered; recombinant; pH 6.8, 60 °C; concentration(Phosphoenolpyruvate) 2e-05 to 0.0006 M, Km(Phosphoenolpyruvate) 3.3e-05 ± 4e-06 M, kcat 3 ± 0.1 s^-1, concentration(2-Deoxy-D-erythrose 4-phosphate) 6.6e-05 M